# Albumin iodinated I 125 serum (USAN)
KEGG drug D02794
Also called: Iodinated (125I) human serum albumin (INN); Jeanatope (TN)

Efficacy
Diagnostic aid (blood volume determination), Radioactive agent

Classification
Anatomical Therapeutic Chemical (ATC) classification > V VARIOUS > V09 DIAGNOSTIC RADIOPHARMACEUTICALS > V09G CARDIOVASCULAR SYSTEM > V09GB Iodine (125I) compounds > V09GB02 Iodine (125I) human albumin

Comment
ATC code: V09GB02

Cross-references
CAS: 9048-46-8
PubChem: 17396952
